Predicted human protein complexes, hu.MAP 2.0, confidence level 3 of 5 (1 is the highest)

Complex 03176: DDX50, DDX21
Complex 03183: BTF3L4, PTGES3, NACA2, BTF3
Complex 03196: PSG11, PSG4
Complex 03205: PEX13, PEX7
Complex 03208: PRXL2C, ICA1L, CEP89, PICK1, F11R
Complex 03210: GALNS, SUMF1, ARSA
Complex 03214: FAM184A, C4orf46, CDR2L, CDR2
Complex 03217: ADSS1, DSTN, CFL1
Complex 03220: RPP40, RPP25, POP7
Complex 03243: CNRIP1, NOL11, WDR43, UTP15, UTP4
Complex 03244: TXNDC17, IFI30
Complex 03277: FKBP2, ADSL
Complex 03286: NEFM, SYNC, DES
Complex 03299: CASKIN1, ANKS1A, HIF1AN
Complex 03345: SELENOM, NENF
Complex 03352: NFIB, NFIX, NFIC, NFIA
Complex 03355: TRIP11, EXOC3, EXOC2
Complex 03366: MSANTD4, RALBP1, REPS2
Complex 03379: UBE2D2, OTUB1
Complex 03382: ANKRD52, PPP6R2
Complex 03392: SYNC, DES, VIM
Complex 03393: SPSB2, EPHB2
Complex 03415: RETREG3, PLSCR1
Complex 03423: SPATA46, CSNK1A1, FAM83G
Complex 03425: IGF2BP3, IGF2BP1, YBX3
Complex 03428: SUMO2, UBE2I, SAE1, UBA2
Complex 03438: PLPBP, PGK1
Complex 03441: LDHA, GMPR
Complex 03447: FAM168B, RBFOX2, RBPMS, PUM1
Complex 03452: STRBP, ILF3
Complex 03454: EPB41L2, KRT222
Complex 03460: RAP1GDS1, DIRAS1
Complex 03474: IQGAP1, YWHAE, PDCD4, YWHAQ
Complex 03476: DNAJC2, HSPA14, EIF2A
Complex 03479: ATP5F1C, UQCRC2
Complex 03481: RBM18, CRB1
Complex 03488: EXOC7, EXOC5, EXOC6, EXOC8
Complex 03494: LINGO2, LINGO1
Complex 03509: COMMD10, VIPAS39, DENND10, VPS26C, VPS33B, CCDC22, CCDC93, COMMD4, VPS35L, COMMD9, COMMD2, COMMD8, COMMD7, COMMD3, MTMR2
Complex 03528: GMPPB, EIF2D